atxn1l (ZFIN:ZDB-GENE-090908-1)
GO-CAM causal activity model. Organism: Danio rerio.

Other statements:
- atxn1l (located in cytoplasm) [PMID 19085187]